# FZD1
Organism: Homo sapiens
Identifier: Q9UP38
Protein name: Frizzled-1

Regulation collected from pathway and interaction resources:
1. WNT1 (Proto-oncogene Wnt-1) activates (majority of sources) or inhibits FZD1 [CancerCellMap, CellCall, CellTalkDB, Cui2007, EMBRACE, Fantom5, Kirouac2010, NetPath, SIGNOR, STRING, Wang, connectomeDB2020, iTALK; PMID 10557084, 24032637, 15578921, 16936075, 22944199]
2. WNT3A (Protein Wnt-3a) activates FZD1 [CancerCellMap, CellCall, CellTalkDB, EMBRACE, Fantom5, HPRD, MPPI, NetPath, Ramilowski2015, SIGNOR, SPIKE, STRING, Wang, connectomeDB2020, iTALK; PMID 10557084, 10601008, 21078818, 11029007]
3. WNT10B (Protein Wnt-10b) activates FZD1 [SIGNOR, Wang; PMID 12055200, 19008118]
4. WNT6 (Protein Wnt-6) activates FZD1 [CA1, Cui2007, Kirouac2010, Wang; PMID 12857724, 8717036]
5. ARRB1 (Beta-arrestin-1) activates FZD1 [CA1, Cui2007, Wang; PMID 11742073]
6. LRP1 (Prolow-density lipoprotein receptor-related protein 1) activates FZD1 [CancerCellMap, Cui2007, NetPath, Wang; PMID 14739301]
7. MACROD1 (ADP-ribose glycohydrolase MACROD1) activates FZD1 [CA1, Cui2007, Wang; PMID 12857724]
8. MYOC (Myocilin) acts on FZD1 [Cellinker, EMBRACE, Fantom5, Ramilowski2015, connectomeDB2020, iTALK, talklr; PMID 19188438]
9. WNT10A (Protein Wnt-10a) activates FZD1 [CellCall, Kirouac2010, Wang, connectomeDB2020; PMID 28733458]
10. WNT2 (Protein Wnt-2) activates FZD1 [CancerCellMap, CellCall, CellTalkDB, Fantom5, HPRD, Kirouac2010, NetPath, Ramilowski2015, SPIKE, STRING, Wang, connectomeDB2020, iTALK; PMID 10557084]
11. WNT3 (Proto-oncogene Wnt-3) activates FZD1 [CancerCellMap, CellCall, CellTalkDB, EMBRACE, Fantom5, HPRD, Kirouac2010, NetPath, Ramilowski2015, SPIKE, STRING, Wang, connectomeDB2020, iTALK; PMID 10557084]
12. WNT4 (Protein Wnt-4) activates FZD1 [CellCall, CellTalkDB, Kirouac2010, Wang; PMID 32103204]
13. WNT5A (Protein Wnt-5a) activates FZD1 [CellCall, CellChatDB, CellPhoneDB, CellTalkDB, EMBRACE, Fantom5, HPRD, Kirouac2010, MPPI, Ramilowski2015, SPIKE, Wang, connectomeDB2020, iTALK; PMID 10557084]
14. WNT7A (Protein Wnt-7a) activates FZD1 [CellCall, Kirouac2010, Wang, connectomeDB2020; PMID 28733458]
15. WNT7B (Protein Wnt-7b) activates FZD1 [CellCall, CellTalkDB, EMBRACE, Fantom5, HPMR, NetPath, Ramilowski2015, SIGNOR, STRING, Wang, connectomeDB2020, iTALK; PMID 15923619]
16. Signalling regulators without a cited paper, each activates FZD1: CSNK1A1, GSK3A, GSK3B, WNT2B [Wang]; ROR1, ROR2 [CellChatDB-cofactors]; RYK [CellChatDB-cofactors, Cui2007, Wang]; WNT11, WNT5B [CellCall, CellChatDB, Kirouac2010, Wang]; WNT16, WNT8A, WNT8B, WNT9A, WNT9B [Kirouac2010, Wang]
17. Signalling regulators without a cited paper, each inhibits FZD1: NKD1, SFRP1 [Cui2007, Wang]; RNF43, ZNRF3 [KEGG-MEDICUS]; SFRP2, SFRP4, SFRP5, WIF1 [Wang]
18. E2F1 (Transcription factor E2F1) induces transcription of FZD1 [ExTRI, NTNU.Curated, TRRUST, DoRothEA confidence D; PMID 20051274, 23806799]
19. CTNNB1 (Catenin beta-1) represses transcription of FZD1 [TFactS; PMID 15473860]
20. hsa-miR-204-5p targets the mRNA of FZD1 [miRTarBase; PMID 21282569]
21. Binding partners, no direction known: AXIN1 [ACSN, Wang; PMID 10428961, 8666229]; DLG4 [HPRD, SPIKE; PMID 12067714]; LRP6 [CancerCellMap, Cui2007, NetPath, SPIKE, Wang; PMID 14739301]

Intercellular roles and location: adhesion, cell surface, extracellular, intracellular, matrix adhesion, plasma membrane, receptor, transmembrane
NetPath pathways: Wnt
SignaLink pathways: WNT